Key role of the NAD biosynthetic enzyme nicotinamide mononucleotide adenylyltransferase in regulating cell functions
The key role of the NAD biosynthetic enzyme nicotinamide mononucleotide adenylyltransferase in regulating cell functions. Carlo Fortunato, et al. IUBMB Life. 2022 Jul;74(7):562-572. PMC9299865, F1

Schematic overview of NAD biosynthetic routes in mammals. The de novo pathway starts from the amino acid tryptophan that is first converted to QA through the kynurenine pathway. QA is then phosphoribosylated to NAMN by QAPRT and NAMN is converted to NAD by two consecutive reactions catalyzed by NMNAT and NADS. NMNAT adenylates NAMN to the corresponding dinucleotide NAAD and NADS amidates NAAD to NAD. NAD can also be salvaged from the three forms of vitamin B3, that is, NA, NAM, and NR. In detail, NA enters the de novo pathway after being converted to NAMN by NAPRT. NR, and NAM are first transformed into NMN by NRK and NAMPT, respectively, and NMN is finally adenylated to NAD by NMNAT. The sequential action of NAMPT and NMNAT also recycles back to NAD the NAM produced by the activity of the NAD‐consuming enzymes. The enzyme NMNAT can use both NMN and NAMN as substrates, and therefore it is common to the de novo pathway and all salvaging and recycling routes

Automatic matches of the figure's words to Homo sapiens gene names (unchecked): NAMPT, NRK, NAPRT, CD38
